UDP-glycosyltransferase 72E3 (UGT72E3, UniProt O81498)

Organism: Arabidopsis thaliana
EC: 2.4.1.111, 2.4.1.126

Function
Involved in the O-glucosylation of monolignols (alcohol monomers of lignin) (PubMed:11042211, PubMed:15907484, PubMed:24667164). Glucosylates coniferyl alcohol to form coniferyl alcohol 4-O-glucoside (PubMed:15907484, PubMed:24667164). Glucosylates sinapyl alcohol to form sinapyl alcohol 4-O-glucoside (PubMed:11042211, PubMed:15907484, PubMed:24667164). Possesses low activity with sinapate as substrate (PubMed:11042211, PubMed:15907484).

Reactions catalysed
Uridine diphosphate glucose + 4-Coumaryl alcohol => Uridine 5'-diphosphate + 4-Hydroxycinnamyl alcohol 4-D-glucoside
Uridine diphosphate glucose + Coniferyl alcohol => Uridine 5'-diphosphate + Coniferin
Uridine diphosphate glucose + Sinapyl alcohol => Uridine 5'-diphosphate + Syringin